CellML model, repository biosimulations/biosimulations-physiome: Modeling regulation of cardiac KATP and L-type Ca2+ currents by ATP, ADP, and Mg2+

Publication: PMID 15738467

This CellML model runs in both COR and OpenCell to recreate the published results. The units have been checked and they are consistent. We thank the original model author Anushka Michailova for providing us with the MATLAB code for the 2001 model on which this 2005 model is based. Please note when running a simultaion the step size has to be smaller than 0.005 seconds.
ABSTRACT: Changes in cytosolic free Mg(2+) and adenosine nucleotide phosphates affect cardiac excitability and contractility. To investigate how modulation by Mg(2+), ATP, and ADP of K(ATP) and L-type Ca(2+) channels influences excitation-contraction coupling, we incorporated equations for intracellular ATP and MgADP regulation of the K(ATP) current and MgATP regulation of the L-type Ca(2+) current in an ionic-metabolic model of the canine ventricular myocyte. The new model: 1), quantitatively reproduces a dose-response relationship for the effects of changes in ATP on K(ATP) current, 2), simulates effects of ADP in modulating ATP sensitivity of K(ATP) channel, 3), predicts activation of Ca(2+) current during rapid increase in MgATP, and 4), demonstrates that decreased ATP/ADP ratio with normal total Mg(2+) or increased free Mg(2+) with normal ATP and ADP activate K(ATP) current, shorten action potential, and alter ionic currents and intracellular Ca(2+) signals. The model predictions are in agreement with experimental data measured under normal and a variety of pathological conditions.
The original paper reference is cited below:
Modeling Regulation of Cardiac KATP and L-type Ca2+ Currents by ATP, ADP, and Mg2+, Anushka Michailova, Jeffrey Saucerman, Mary Ellen Belik, and Andrew D. McCulloch, 2005, Biophysical Journal. PubMed ID: 18339738

Component membrane
  values: V = -96.1638 millivolt, R = 8.31447 joule per mole kelvin, T = 310 kelvin, F = 96.4853 coulomb per millimole, C_sc = 0.001 microF per cm2, stim_start = 0.1 second, stim_end = 1e+08 second, stim_period = 1 second, stim_duration = 0.0005 second, stim_amplitude = -100 microA per microF
  i_Stim = {stim_amplitude if time >= stim_start and time <= stim_end and time - stim_start - floor((time - stim_start) / stim_period) * stim_period <= stim_duration; otherwise 0}
  d(V)/dtime = (-1) * 1 * (i_Na + i_Ca + i_Ca_K + i_Kr + i_Ks + i_to1 + i_K1 + i_Kp + i_NaCa + i_NaK + i_p_Ca + i_Na_b + i_Ca_b + i_K_ATP + i_Stim) / C_sc
Component fast_sodium_current
  values: g_Na = 12.8 milliS per microF
  E_Na = R * T / F * ln(Na_o / Na_i)
  i_Na = g_Na * m^3 * h * j * (V - E_Na)
Component fast_sodium_current_m_gate
  values: m = 0.0328302
  E0_m = V + 47.13
  alpha_m = {320 / (0.1 - 0.005 * E0_m) if abs(E0_m) < 1e-05; otherwise 320 * E0_m / (1 - exp((-0.1) * E0_m))}
  beta_m = 80 * exp((-V) / 11)
  d(m)/dtime = {alpha_m * (1 - m) - beta_m * m if V >= -90; otherwise 0}
Component fast_sodium_current_h_gate
  values: h = 0.988354
  alpha_h = {135 * exp((80 + V) / (-6.8)) if V < -40; otherwise 0}
  beta_h = {3560 * exp(0.079 * V) + 310000 * exp(0.35 * V) if V < -40; otherwise 1000 / (0.13 * (1 + exp((V + 10.66) / (-11.1))))}
  d(h)/dtime = alpha_h * (1 - h) - beta_h * h
Component fast_sodium_current_j_gate
  values: j = 0.99254
  alpha_j = {1000 * (-(127140 * exp(0.2444 * V) + 3.474e-05 * exp((-0.04391) * V))) * (V + 37.78) / (1 + exp(0.311 * (V + 79.23))) if V < -40; otherwise 0}
  beta_j = {121.2 * exp((-0.01052) * V) / (1 + exp((-0.1378) * (V + 40.14))) if V < -40; otherwise 300 * exp((-2.535e-07) * V) / (1 + exp((-0.1) * (V + 32)))}
  d(j)/dtime = alpha_j * (1 - j) - beta_j * j
Component rapid_activating_delayed_rectifiyer_K_current
  values: g_Kr = 0.0034 milliS per microF
  E_K = R * T / F * ln(K_o / K_i)
  f_K_o = sqrt(K_o / 4)
  R_V = 1 / (1 + 1.4945 * exp(0.0446 * V))
  i_Kr = g_Kr * f_K_o * R_V * X_kr * (V - E_K)
Component rapid_activating_delayed_rectifiyer_K_current_X_kr_gate
  values: X_kr = 0.51, tau_factor = 1
  K12 = exp(-5.495 + 0.1691 * V)
  K21 = exp(-7.677 - 0.0128 * V)
  X_kr_inf = K12 / (K12 + K21)
  tau_X_kr = 0.001 / (K12 + K21) + tau_factor * 0.027
  d(X_kr)/dtime = (X_kr_inf - X_kr) / tau_X_kr
Component slow_activating_delayed_rectifiyer_K_current
  values: g_Ks = 0.0027134 milliS per microF
  E_Ks = R * T / F * ln((K_o + 0.01833 * Na_o) / (K_i + 0.01833 * Na_i))
  i_Ks = g_Ks * X_ks^2 * (V - E_Ks)
Component slow_activating_delayed_rectifiyer_K_current_X_ks_gate
  values: X_ks = 0.264
  X_ks_infinity = 1 / (1 + exp((-(V - 24.7)) / 13.6))
  tau_X_ks = 0.001 / (7.19e-05 * (V - 10) / (1 - exp((-0.148) * (V - 10))) + 0.000131 * (V - 10) / (exp(0.0687 * (V - 10)) - 1))
  d(X_ks)/dtime = (X_ks_infinity - X_ks) / tau_X_ks
Component transient_outward_potassium_current
  values: g_to1 = 0.23815 milliS per microF
  i_to1 = g_to1 * X_to1 * Y_to1 * (V - E_K)
Component transient_outward_potassium_current_X_to1_gate
  values: X_to1 = 2.63
  alpha_X_to1 = 45.16 * exp(0.03577 * V)
  beta_X_to1 = 98.9 * exp((-0.06237) * V)
  d(X_to1)/dtime = alpha_X_to1 * (1 - X_to1) - beta_X_to1 * X_to1
Component transient_outward_potassium_current_Y_to1_gate
  values: Y_to1 = 0.99
  alpha_Y_to1 = 5.415 * exp((-(V + 33.5)) / 5) / (1 + 0.051335 * exp((-(V + 33.5)) / 5))
  beta_Y_to1 = 5.415 * exp((V + 33.5) / 5) / (1 + 0.051335 * exp((V + 33.5) / 5))
  d(Y_to1)/dtime = alpha_Y_to1 * (1 - Y_to1) - beta_Y_to1 * Y_to1
Component time_independent_potassium_current
  values: g_K1 = 2.8 milliS per microF, K_mK1 = 13 millimolar
  i_K1 = g_K1 * K1_infinity_V * K_o / (K_o + K_mK1) * (V - E_K)
Component time_independent_potassium_current_K1_gate
  K1_infinity_V = 1 / (2 + exp(1.5 * F / (R * T) * (V - E_K)))
Component plateau_potassium_current
  values: g_Kp = 0.002216 milliS per microF
  i_Kp = g_Kp * Kp_V * (V - E_K)
Component plateau_potassium_current_Kp_gate
  Kp_V = 1 / (1 + exp((7.488 - V) / 5.98))
Component Na_Ca_exchanger
  values: K_mCa = 1.38 millimolar, K_mNa = 87.5 millimolar, K_NaCa = 0.3 microA per microF, K_sat = 0.2, eta = 0.35
  i_NaCa = K_NaCa * 5000 / ((K_mNa^3 + Na_o^3) * (K_mCa + Ca_o) * (1 + K_sat * exp((eta - 1) * V * F / (R * T)))) * (exp(eta * V * F / (R * T)) * Na_i^3 * Ca_o - exp((eta - 1) * V * F / (R * T)) * Na_o^3 * Ca_i)
Component sodium_potassium_pump
  values: I_NaK = 0.693 microA per microF, K_mNa_i = 10 millimolar, K_mK_o = 1.5 millimolar
  f_NaK = 1 / (1 + 0.1245 * exp((-0.1) * V * F / (R * T)) + 0.0365 * sigma * exp((-V) * F / (R * T)))
  sigma = 1 / 7 * (exp(Na_o / 67.3) - 1)
  i_NaK = I_NaK * f_NaK / (1 + (K_mNa_i / Na_i)^1.5) * K_o / (K_o + K_mK_o)
Component sarcolemmal_calcium_pump
  values: K_mpCa = 5e-05 millimolar, I_pCa = 0.05 microA per microF
  i_p_Ca = MgATP_i / MgATP_i0 * i_p_Ca_winslow
  i_p_Ca_winslow = I_pCa * Ca_i / (K_mpCa + Ca_i)
Component calcium_background_current
  values: g_Cab = 0.0003842 milliS per microF
  E_Ca = R * T / (2 * F) * ln(Ca_o / Ca_i)
  i_Ca_b = g_Cab * (V - E_Ca)
Component sodium_background_current
  values: g_Nab = 0.0031 milliS per microF
  i_Na_b = g_Nab * (V - E_Na)
Component L_type_Ca_current
  values: P_Ca = 0.0003594 cm per second, p_prime_k = 6.658e-07 cm per second, k_MgATP_ss = 1.4 millimolar, a = 2, b = 2, g = 2000 per second, f = 300 per second, omega = 10 per second, z = 0.1, v = 0.1, w = 0.1
  i_Ca = f_Ca * P_Ca / (1 * C_sc) * 4 * V * F^2 / (R * T) * (0.001 * exp(F * V / (R * T)) - 0.34 * Ca_o) / (exp(F * V / (R * T)) - 1) * P_rom
  i_Ca_K = 1 * f_Ca * p_prime_k / C_sc * P_rom
  d(v)/dtime = alpha * (1 - v) - beta * v
  d(w)/dtime = alpha_prime * (1 - w) - beta_prime * w
  x = f / (f + g)
  d(z)/dtime = v_omega * (1 - z) - v_gamma * z
  alpha = 400 * exp((V + 2) / 10)
  beta = 50 * exp((-(V + 2)) / 13)
  alpha_prime = alpha * a
  beta_prime = beta / b
  gamma = 103.75 * Ca_ss / 1
  P_rom = v^4 * y * z * f / (f + g)
  f_Ca = 1 / (1 + (k_MgATP_ss / MgATP_ss)^2.6)
  v_omega = omega * (b^(-0) * w^0 * (1 - w)^(4 - 0) + b^(-1) * w^1 * (1 - w)^(4 - 1) + b^(-2) * w^2 * (1 - w)^(4 - 2) + b^(-3) * w^3 * (1 - w)^(4 - 3) + b^(-4) * w^4 * (1 - w)^(4 - 4))
  v_gamma = gamma * (a^0 * v^0 * (1 - v)^(4 - 0) + a^1 * v^1 * (1 - v)^(4 - 1) + a^2 * v^2 * (1 - v)^(4 - 2) + a^3 * v^3 * (1 - v)^(4 - 3) + a^4 * v^4 * (1 - v)^(4 - 4) + -a^4 * v^4 * x)
Component L_type_Ca_current_y_gate
  values: y = 0.798
  y_infinity = 0.8 / (1 + exp((V + 12.5) / 5)) + 0.2
  tau_y = (20 + 600 / (1 + exp((V + 20) / 9.5))) / 1000
  d(y)/dtime = (y_infinity - y) / tau_y
Component ATP_sensitive_potassium_current
  values: G_K_ATP = 0.05 milliS per microF, k_ATP = 0.6 millimolar, k_MgADP = 0.4 millimolar, K_o_normal = 4.5 millimolar, go = 0.08, gd = 0.89
  i_K_ATP = g_K_ATP * (V - E_K)
  g_K_ATP = G_K_ATP * f_K_ATP * (K_o / K_o_normal)^0.24
  f_ATP = (1 - ATP_i / (ATP_i + k_ATP))^4
  f_MgADP_ = (MgADP_i / (MgADP_i + k_MgADP))^2
  c_MgADP = 1 - f_MgADP_
  f_MgADP = 1 - c_MgADP^4
  f_K_ATP = go * f_ATP * (1 - f_MgADP) + gd * f_ATP * f_MgADP
Component RyR_channel
  values: v1 = 1800 per second, k_a_plus = 1.215e+13 millimolar4 per second, k_a_minus = 576 per second, k_b_plus = 4.05e+09 millimolar3 per second, k_b_minus = 1930 per second, k_c_plus = 100 per second, k_c_minus = 0.8 per second, P_O1 = 0, P_O2 = 0, P_C1 = 0.47, P_C2 = 0.53, n = 4, m = 3
  d(P_C1)/dtime = (-k_a_plus) * Ca_ss^n * P_C1 + k_a_minus * P_O1
  d(P_O1)/dtime = k_a_plus * Ca_ss^n * P_C1 - (k_a_minus * P_O1 + k_b_plus * Ca_ss^m * P_O1 + k_c_plus * P_O1) + k_b_minus * P_O2 + k_c_minus * P_C2
  d(P_O2)/dtime = k_b_plus * Ca_ss^m * P_O1 - k_b_minus * P_O2
  d(P_C2)/dtime = k_c_plus * P_O1 - k_c_minus * P_C2
  J_rel = v1 * (P_O1 + P_O2) * (Ca_JSR - Ca_ss)
Component SERCA2a_pump
  values: K_fb = 0.000168 millimolar, K_rb = 3.29 millimolar, Vmaxf = 0.0813 millimolar per second, Vmaxr = 0.318 millimolar per second, K_SR = 1, N_fb = 1.2, N_rb = 1
  fb = (Ca_i / K_fb)^N_fb
  rb = (Ca_NSR / K_rb)^N_rb
  J_up = MgATP_i / MgATP_i0 * J_up_winslow
  J_up_winslow = K_SR * (Vmaxf * fb - Vmaxr * rb) / (1 + fb + rb)
Component intracellular_Ca_fluxes
  values: tau_tr = 0.0005747 second, tau_xfer = 0.0267 second, HTRPNCa = 0.98 millimolar, LTRPNCa = 0.078 millimolar, HTRPN_tot = 0.14, LTRPN_tot = 0.07, k_htrpn_plus = 20000 per millimolar second, k_htrpn_minus = 0.066 per second, k_ltrpn_plus = 40000 per millimolar second, k_ltrpn_minus = 40 per second
  J_tr = (Ca_NSR - Ca_JSR) / tau_tr
  J_xfer = (Ca_ss - Ca_i) / tau_xfer
  J_trpn = HTRPN_tot * J_HTRPNCa + LTRPN_tot * J_LTRPNCa
  J_HTRPNCa = d(HTRPNCa)/dtime
  d(HTRPNCa)/dtime = k_htrpn_plus * Ca_i * (1 - HTRPNCa) - k_htrpn_minus * HTRPNCa
  J_LTRPNCa = d(LTRPNCa)/dtime
  d(LTRPNCa)/dtime = k_ltrpn_plus * Ca_i * (1 - LTRPNCa) - k_ltrpn_minus * LTRPNCa
Component intracellular_ion_concentrations
  values: Na_i = 10 millimolar, Ca_i = 8.464e-05 millimolar, K_i = 159.48 millimolar, Ca_ss = 0.0001315 millimolar, Ca_JSR = 0.2616 millimolar, Ca_NSR = 0.262 millimolar, A_cap = 0.0001534 cm2, V_myo = 2.584e-05 microlitre, V_JSR = 1.6e-07 microlitre, V_NSR = 2.1e-06 microlitre, V_ss = 1.2e-09 microlitre, K_mCMDN = 0.00238 millimolar, K_mEGTA = 0.00015 millimolar, K_mCSQN = 0.8 millimolar, CMDN_tot = 0.05 millimolar, EGTA_tot = 0 millimolar, CSQN_tot = 15 millimolar
  d(Ca_i)/dtime = beta_i * (J_xfer - (J_up + J_trpn) + -(i_p_Ca + i_Ca_b - 2 * i_NaCa) * A_cap * C_sc / (2 * V_myo * F) + k_minus_CaATP * CaATP_i + k_minus_CaADP * CaADP_i - (k_plus_CaATP * Ca_i * ATP_i + k_plus_CaADP * Ca_i * ADP_i))
  d(Na_i)/dtime = (-0) * (i_Na + i_Na_b + i_NaCa * 3 + i_NaK * 3) * A_cap * 1 / (V_myo * F)
  d(K_i)/dtime = (-0) * (i_Ca_K + i_Kr + i_Ks + i_K1 + i_Kp + i_to1 + i_K_ATP + i_NaK * (-2)) * A_cap * 1 / (V_myo * F)
  beta_i = 1 / (1 + CMDN_tot * K_mCMDN / (K_mCMDN + Ca_i)^2 + EGTA_tot * K_mEGTA / (K_mEGTA + Ca_i)^2)
  beta_SS = 1 / (1 + CMDN_tot * K_mCMDN / (K_mCMDN + Ca_ss)^2 + EGTA_tot * K_mEGTA / (K_mEGTA + Ca_ss)^2)
  beta_JSR = 1 / (1 + CSQN_tot * K_mCSQN / (K_mCSQN + Ca_JSR)^2)
  d(Ca_ss)/dtime = beta_SS * (J_rel * V_JSR / V_ss + k_minus_CaATP * CaATP_ss + k_minus_CaADP * CaADP_ss - (J_xfer * V_myo / V_ss + i_Ca * A_cap * 1 / (2 * V_ss * F) + k_plus_CaATP * Ca_ss * ATP_ss + k_plus_CaADP * Ca_ss * ADP_ss))
  d(Ca_JSR)/dtime = beta_JSR * (J_tr - J_rel)
  d(Ca_NSR)/dtime = J_up * V_myo / V_NSR - J_tr * V_JSR / V_NSR
Component Ca_and_Mg_buffering_by_ATP
  values: CaATP_ss = 0.00025 millimolar, MgATP_i = 6.4395 millimolar, MgADP_i = 0.00298 millimolar, MgATP_i0 = 2.888 millimolar, k_plus_CaATP = 225000 per millimolar second, k_minus_CaATP = 45000 per second, k_plus_CaADP = 125000 per millimolar second, k_minus_CaADP = 193500 per second, CaADP_i = 1.1e-07 millimolar, CaADP_ss = 1.3e-07 millimolar, CaATP_i = 0.000237 millimolar, MgATP_ss = 6.4395 millimolar, Mg_ss = 1 millimolar, Mg_i = 1 millimolar, MgADP_ss = 0.00298 millimolar, ATP_tot = 7 millimolar, k_plus_MgATP = 125000 per millimolar second, k_minus_MgATP = 10875 per second, tau_xfer_CaATP = 0.0534 second, tau_xfer_MgATP = 0.0534 second, tau_xfer_Mg = 0.0267 second, ADP_tot = 0.005 millimolar, k_plus_MgADP = 125000 per millimolar second, k_minus_MgADP = 84500 per second, tau_xfer_CaADP = 0.0534 second, tau_xfer_MgADP = 0.0534 second
  ATP_ss = ATP_tot - (CaATP_ss + MgATP_ss)
  d(CaATP_ss)/dtime = k_plus_CaATP * Ca_ss * ATP_ss - (Jxfer_CaATP * V_myo / V_ss + k_minus_CaATP * CaATP_ss)
  d(MgATP_ss)/dtime = k_plus_MgATP * Mg_ss * ATP_ss - (Jxfer_MgATP * V_myo / V_ss + k_minus_MgATP * MgATP_ss)
  ATP_i = ATP_tot - (CaATP_i + MgATP_i)
  d(CaATP_i)/dtime = Jxfer_CaATP + k_plus_CaATP * Ca_i * ATP_i - k_minus_CaATP * CaATP_i
  d(MgATP_i)/dtime = Jxfer_MgATP + k_plus_MgATP * Mg_i * ATP_i - k_minus_MgATP * MgATP_i
  Jxfer_CaATP = (CaATP_ss - CaATP_i) / tau_xfer_CaATP
  Jxfer_MgATP = (MgATP_ss - MgATP_i) / tau_xfer_MgATP
  ADP_ss = ADP_tot - (CaADP_ss + MgADP_ss)
  d(CaADP_ss)/dtime = k_plus_CaADP * Ca_ss * ADP_ss - (Jxfer_CaADP * V_myo / V_ss + k_minus_CaADP * CaADP_ss)
  d(MgADP_ss)/dtime = k_plus_MgADP * Mg_ss * ADP_ss - (Jxfer_MgADP * V_myo / V_ss + k_minus_MgADP * MgADP_ss)
  ADP_i = ADP_tot - (CaADP_i + MgADP_i)
  d(CaADP_i)/dtime = Jxfer_CaADP + k_plus_CaADP * Ca_i * ADP_i - k_minus_CaADP * CaADP_i
  d(MgADP_i)/dtime = Jxfer_MgADP + k_plus_MgADP * Mg_i * ADP_i - k_minus_MgADP * MgADP_i
  Jxfer_CaADP = (CaADP_ss - CaADP_i) / tau_xfer_CaADP
  Jxfer_MgADP = (MgADP_ss - MgADP_i) / tau_xfer_MgADP
  d(Mg_ss)/dtime = k_minus_MgATP * MgATP_ss + k_minus_MgADP * MgADP_ss - (k_plus_MgATP * Mg_ss * ATP_ss + k_plus_MgADP * Mg_ss * ADP_ss + Jxfer_Mg * V_myo / V_ss)
  d(Mg_i)/dtime = Jxfer_Mg + k_minus_MgATP * MgATP_i + k_minus_MgADP * MgADP_i - (k_plus_MgATP * Mg_i * ATP_i + k_plus_MgADP * Mg_i * ADP_i)
  Jxfer_Mg = (Mg_ss - Mg_i) / tau_xfer_Mg
Component extracellular_ion_concentrations
  values: Na_o = 138 millimolar, Ca_o = 2 millimolar, K_o = 4 millimolar
Component model_parameters
  values: V_myo = 2.584e-05 microlitre, V_ss = 1.2e-09 microlitre